Caption: Molecular mechanisms of engineering strategies for enhancing bacterial therapy. (A) Schematic diagram showing the effect of biobutyrate on the mitochondrial apoptosis pathway and the cell cycle regulation. Adapted from ref., 101 with permission of Springer Nature, copyright (2021). (B) Schematic diagram shows the construction of the Bif@PDA‐PTX‐NPs biohybrid and its intelligent responsibility to reductive tumour microenvironment through self‐driven targeting to hypoxic regions of tumour. Adapted from ref., 102 with permission of Dove Medical Press Limited, copyright (2023). (C) Schematic drawing of the bacterial microbots to load, deliver and release active drugs for cancer therapy. Tetrazine derivatives are conjugated onto EcN (i), followed by grafting of norbornene‐terminated PMDOX and PMTOS copolymers by bio‐orthogonal reactions (ii). The PMDOX and PMTOS copolymers are released from the bacterial microbots in response to tumour pHe (iii), followed by self‐assembly into MD/T hybrid micelles (iv). After endocytosis into tumour cells (v), micelles release DOX and TOS in response to cytosolic glutathione peroxidase (GSH) for the potential action of the drugs on the nucleus and mitochondria, respectively (vi). Adapted from ref., 103 with permission of Elsevier, copyright (2018). (D) Light‐controlled engineered bacteria (EcN‐pDawn‐φx174E/TRAIL) were constructed and lysed inducing by a blue light laser, thus achieving the release of tumour necrosis‐related apoptosis‐inducing ligand (TRAIL) for cancer therapy. The released TRAIL could regulate the apoptosis‐related protein expression, thus inducing cancer cell death. Adapted from ref., 104 with permission of American Chemical Society (ACS), copyright (2022)
Paper: Current status and future perspectives of multi‐modal bacteria‐based cancer therapies. Shuai Fan, et al. Clin Transl Med. 2025 Oct;15(10). PMC12541140, F4
Pathway figure: Molecular mechanisms of engineering strategies for enhancing bacterial therapy
